a trans-delta2-cis-delta17-C36:2-[acp] (cpd28611) in ModelSEED biochemistry

formula C50H92N3O9PR2S, charge 0; SMILES *[NH2+][C@@H](COP(=O)([O-])OCC(C)(C)[C@@H](O)C(=O)NCCC(=O)NCCSC(=O)/C=C/CCCCCCCCCCCCC/C=C\CCCCCCCCCCCCCCCCCC)C(*)=O

Synonyms: trans-D2-cis-D17-C36-ACPs

MetaCyc trans-D2-cis-D17-C36-ACPs

Formed in:
- a cis-delta17-3-hydroxyC36:1-[acp] <=> H2O + a trans-delta2-cis-delta17-C36:2-[acp] (rxn26720)
Consumed in:
- NADH + H+ + a trans-delta2-cis-delta17-C36:2-[acp] <=> NAD + a cis-delta17-C36:1-[acp] (rxn26724, EC 1.3.1.10)